UGP2 (HGNC:12527)
Organism: Homo sapiens
Type: Gene Ontology causal activity model
Gene products: UGP2

Activities:
1. activity of UGP2 [mutant phenotype: PMID 34330832]
   is causally upstream of or within glycogen biosynthetic process [mutant phenotype: PMID 34330832]
2. UTP:glucose-1-phosphate uridylyltransferase activity, enabled by UGP2 [mutant phenotype: PMID 31820119]